Reaction: acetate + [Oxidized NADPH---hemoprotein reductase] + 3beta-hydroxyandrost-5-en-17-one + H2O = [Reduced NADPH---hemoprotein reductase] + 17alpha-hydroxypregnenolone + O2
Not balanced or not checked.
Compounds:
- acetate (MNXM26; chebi:30089), C2H3O2, charge -1, SMILES CC(=O)[O-]
- [Oxidized NADPH---hemoprotein reductase] (MNXM729103; keggC:C03161)
- 3beta-hydroxyandrost-5-en-17-one (MNXM731293; chebi:28689), C19H28O2, charge 0, SMILES C[C@]12CC[C@H](O)CC1=CC[C@@H]1[C@@H]2CC[C@]2(C)C(=O)CC[C@@H]12
- H2O (WATER; mnx:WATER), H2O, charge 0, SMILES [H]O[H]
- [Reduced NADPH---hemoprotein reductase] (MNXM728239; keggC:C03024)
- 17alpha-hydroxypregnenolone (MNXM730460; chebi:28750), C21H32O3, charge 0, SMILES CC(=O)[C@@]1(O)CC[C@H]2[C@@H]3CC=C4C[C@@H](O)CC[C@]4(C)[C@H]3CC[C@@]21C
- O2 (MNXM735438; chebi:15379), O2, charge 0, SMILES O=O

The same reaction in each source database:
- KEGG: 17alpha-Hydroxypregnenolone + [Reduced NADPH---hemoprotein reductase] + Oxygen <=> Dehydroepiandrosterone + Acetate + [Oxidized NADPH---hemoprotein reductase] + H2O

Names: 17alpha-hydroxypregnenolone,NADPH---hemoprotein reductase:oxygen oxidoreductase (17alpha-hydroxylating, acetate-releasing); 17alpha-hydroxyprogesterone deacetylase
EC numbers: 1.14.14.32 (17alpha-hydroxyprogesterone deacetylase)
Source identifiers: KEGG R08517
MetaNetX MNXR112059
